Pathway figure: Pathway model of high temperature stress responses in U
Paper: Comparative proteomic analysis of Ulva prolifera response to high temperature stress. Meihua Fan, et al. Proteome Sci. 2018;16:17. PMC6204280, F13

Caption: A pathway model of high temperature stress responses in U. prolifera. MAPK: mitogen-activated protein kinase; CNGC:cyclic-nucleotide gated channel;CDPK:Calcium-dependent protein kinases;ROS: reactive oxygen species;APX: ascorbate peroxidase;GST:glutathione S-transferase;MnSOD: manganese superoxide dismutase
